TOPBP1
Type: protein
Organism: Homo sapiens
Identifier: Q92547
Protein name: DNA topoisomerase 2-binding protein 1

Targets:
- TOPBP1 up-regulates the activity of ATR by binding; acting in BRCA1-B complex. PMID 16530042
- TOPBP1 up-regulates ATRIP by binding. PMID 20068082
- TOPBP1 is a component of BRCA1-B complex (complex). PMID 25400280